EYA1 (Homo sapiens): relations recorded in HumanCyc
These relations were computed from reaction records, so a cited paper may support only one of the underlying steps.

EYA1 catalyses a step that precedes the step catalysed by SELENOO [PMID 30270044]; TPST1 [PMID 9501187]; TPST2.